Organism: Sinorhizobium fredii (strain NBRC 101917 / NGR234)

Sub-pathway: D-glyceraldehyde 3-phosphate and acetaldehyde from 2-deoxy-alpha-D-ribose 1-phosphate
Step 1 of 2: Phosphopentomutase, gene deoB (NGR_c34600), UniProt C3MBH5, EC 5.4.2.7
  2-deoxy-alpha-D-ribose 1-phosphate = 2-deoxy-D-ribose 5-phosphate [RHEA:27658]
  alpha-D-ribose 1-phosphate = D-ribose 5-phosphate [RHEA:18793]
  Cofactors: Mn(2+)
  Location: Cytoplasm
  Evidence for the pathway: by sequence model

Pathway: 2-deoxy-D-ribose 1-phosphate degradation (carbohydrate degradation) in Sinorhizobium fredii (strain NBRC 101917 / NGR234).
